Adipate (cpd03642) in ModelSEED biochemistry

formula C6H8O4, charge -2, mass 144.0; SMILES O=C([O-])CCCCC(=O)[O-]; InChIKey WNLRTRBMVRJNCN-UHFFFAOYSA-L

Synonyms: 1,4-butanedicarboxylic acid; Adipic acid; Hexan-1,6-dicarboxylate; Hexanedioate; O2C(CH2)4CO2 dianion; adipate dianion; adipic acid; hexan-1,6-dicarboxylate

KEGG C06104; MetaCyc ADIPATE; ChEBI 17128

Formed in:
- H2O + NADP + PACT => NADPH + Adipate (rxn03349)
- H2O + NADP + 6-Oxohexanoate => NADPH + 2 H+ + Adipate (rxn03455, EC 1.2.1.4, 1.2.1.63)
- H+ [outside] + Adipate [third compartment] <=> H+ [inside] + Adipate [inside] (rxn12382)
- H2O + Adipyl-CoA => CoA + H+ + Adipate (rxn51205)
- 2 H2O + Dioctyl adipate => 2 H+ + 2 2-Ethyl-1-hexanol + Adipate (rxn58982)
Consumed in:
- ATP + CoA + Adipate <=> PPi + AMP + Adipyl-CoA (rxn04753, EC 6.2.1.-)
- ATP + CoA + Adipate => ADP + PPi + AMP + Adipyl-CoA (rxn31721, EC 6.2.1.-)
- ATP + CoA + Adipate <=> ADP + Phosphate + Adipyl-CoA (rxn60217)